Pathway: L-threonine biosynthesis
Organism: Escherichia coli (strain SE11)

Class: Amino-acid biosynthesis

Sub-pathway: L-threonine from L-aspartate
Step 4 of 5: Homoserine kinase, gene thrB (ECSE_0003), UniProt B6HZ00, EC 2.7.1.39
  L-homoserine + ATP = O-phospho-L-homoserine + ADP + H(+) [RHEA:13985]
  Location: Cytoplasm
  Function: Catalyzes the ATP-dependent phosphorylation of L-homoserine to L-homoserine phosphate.
  Evidence for the pathway: by sequence model
